hsa-miR-199a-3p
Homo sapiens, DIANA-TarBase

Experimentally supported targets (182):
AASDHPPT, ABHD17B, ACTR1B, ADO, AFDN, AKAP11, ANKMY2, ANKRD42, APLP2, ARHGEF12, ARHGEF2, ARPC1A, ASAP1, ATL3, ATP6V1A, ATRX, AUP1, AVL9, B3GNT2, BACH1, BLOC1S6, BMP2K, BRWD1, C3, C6orf62,
CACUL1, CALM2, CAPN2, CARD8, CD151, CD164, CD44, CDC42SE2, CDK17, CDK5R1, CELF1, CHORDC1, CLIP1, CMIP, CNIH3, CNOT6L, CPEB2, DCP2, DCTN1, DDI2, DDIT4, DENND1B, DGCR2, DHCR24, DIAPH2,
DIP2B, DPF2, DST, DUSP5, EDEM3, EIF4EBP2, ELK3, EMC1, EMP1, EPG5, ERGIC3, ETNK1, ETS1, EVI5, F11R, FAS, FBN1, FBXO30, FEM1C, FEN1, FH, FN1, FNBP1, FOXA2, G2E3,
G3BP1, G3BP2, GGA3, GLOD4, GNA12, GOLGA8A, GPD2, GREM1, GTF3C1, HAS3, HCFC1, HEG1, HLA-B, HNRNPD, HNRNPF, HSDL1, HSPD1, HVCN1, IMPA1, LCOR, LDAF1, LONRF3, LTBP1, LURAP1L, MAML1,
MAP3K1, MAPK8, MARCKS, MAU2, MCFD2, MCL1, MICAL2, MID1, MSN, MTHFD1L, MUC6, MYO9A, MYSM1, NDUFA12, NDUFA2, NFE2L2, NOL7, NSD1, OSBPL8, PARP1, PEDS1-UBE2V1, PLEKHA8, PLK2, PMAIP1, PRKCB,
PRPF40A, PSMA6, PTGS2, PTPRF, PURB, PYGO1, RAB7A, RABGAP1, RAD9A, RAI1, RAP2B, RBM47, RELCH, RGPD3, RGPD8, RIMS3, RPS20, RPS6KA3, RUNX1, SEC24A, SERPINE2, SIAH2, SLC6A5, SLC7A11, SMU1,
SNN, SRSF9, STAG2, STAU1, STK4, STMN1, STRIP2, SUPT16H, TACC1, TADA2B, TANK, TAOK1, TBCE, TBX3, THADA, TPD52, TPT1, TRA2B, UCK2, USO1, USP37, VEZF1, VIPAS39, VLDLR, VMA21,
WDHD1, YWHAE, YWHAZ, ZBED4, ZC3H10, ZKSCAN1, ZNF430
